EFHD1 (Homo sapiens): relations recorded in Comparative Toxicogenomics Database
This database curates links between chemicals and genes. Its gene-to-gene pairs are inferred by rule, often only because both genes are linked to the same chemical, so the cited papers may not show a direct effect.

EFHD1 has its expression controlled by ESR2 [PMID 20884965]; NOG [PMID 27188386].
EFHD1 is affected by 17beta-estradiol [PMID 19619570]; 2,2',4,4'-Tetrabromodiphenyl ether [PMID 31675489]; 2,3,7,8-tetrachlorodibenzodioxine [PMID 19465110, 19619570]; 2,4,6-tribromophenol [PMID 31675489]; 2,4-dibromophenyl 2,4,6-tribromophenyl ether [PMID 31675489]; 3,3',5,5'-tetrabromobisphenol A [PMID 31675489]; 5-aza-2'-deoxycytidine [PMID 23300844]; Enterolactone [PMID 19167446]; N(alpha)-methyl-L-tryptophan [PMID 31054353]; N-methyl-4-phenylpyridinium [PMID 24810058]; Resveratrol [PMID 19167446, 23557933]; T-2 toxin [PMID 31863870]; aldehyde [PMID 25014914]; aristolochic acid A [PMID 33212167]; atrazine [PMID 22378314, 36841081]; benzo[a]pyrene [PMID 27901495, 30157460]; benzo[e]pyrene [PMID 30157460]; beta-naphthoflavone [PMID 32858204]; bisphenol A [PMID 27685785, 31601247, 31675489, 32156529, 34947998]; butanal [PMID 26079696]; cisplatin [PMID 23300844, 27392435]; cordycepin [PMID 34858524]; coumestrol [PMID 19167446]; cytarabine [PMID 21198554]; daidzein [PMID 27424125].
EFHD1 is affected by daidzein 7-O-beta-D-glucoside [PMID 27424125]; decabromodiphenyl ether [PMID 31675489]; dicrotophos [PMID 28302478]; dorsomorphin [PMID 27188386]; entinostat [PMID 27188386]; folic acid [PMID 21867686]; genistein [PMID 20884965, 27424125]; genistein 7-O-beta-D-glucoside [PMID 27424125]; glycitein [PMID 27424125]; glycitin [PMID 27424125]; medroxyprogesterone acetate [PMID 20843944]; methapyrilene [PMID 30157460]; methylmercury chloride [PMID 28001369]; nickel atom [PMID 25583101]; pentanal [PMID 26079696]; potassium chromate [PMID 22714537]; progesterone [PMID 20864642]; propanal [PMID 26079696]; silicon dioxide [PMID 25895662, 34973136]; sodium arsenite [PMID 28589171, 29319823]; sulforaphane [PMID 31838189]; sunitinib [PMID 31533062]; tert-butyl hydroperoxide [PMID 15336504]; valproic acid [PMID 19101580, 23179753, 24935251, 25979313, 27188386, 28001369]; vorinostat [PMID 27188386].
EFHD1 is affected by zoledronic acid [PMID 24714768].